Curated chemical-gene interactions, Comparative Toxicogenomics Database
Organism: Lepidoptera

The compound results in decreased activity of protein:
- CAT, PXD (PMID 28364798)

Effects on cell and tissue processes:
- the compound results in increased negative regulation of mitotic cell cycle, in Ovary, Cell Line (PMID 28364798)
- the compound results in increased positive regulation of apoptotic process, in Ovary, Cell Line (PMID 28364798)
- the compound results in increased reactive oxygen species biosynthetic process, in Ovary, Cell Line (PMID 28364798)
- [the compound results in increased reactive oxygen species biosynthetic process] which results in decreased activity of CAT protein, in Ovary, Cell Line (PMID 28364798)
- [the compound results in increased reactive oxygen species biosynthetic process] which results in decreased activity of PXD protein, in Ovary, Cell Line (PMID 28364798)

Compound: alpha-terthienyl (MeSH C019101)
